Josd2 mouse PMID:39195964
GO-CAM causal activity model. Organism: Mus musculus.
Gene products: Atp2a2, Josd2

Steps, upstream to downstream:
1. activity of Josd2 [PMID 39195964]
   is causally upstream of or within step 2 (heart development) [PMID 39195964]
2. heart development
   occurs in: cardiac muscle cell [PMID 39195964]
3. activity of Josd2 [PMID 39195964]
   is causally upstream of or within step 4 (protein stabilization) [PMID 39195964]
4. protein stabilization
   input: Atp2a2 [PMID 39195964]
5. activity of Josd2 [PMID 39195964]
   is causally upstream of or within step 6 (protein deubiquitination) [PMID 39195964]
6. protein deubiquitination
   input: Atp2a2 [PMID 39195964]
7. activity of Josd2 [PMID 39195964]
   is causally upstream of or within step 8 (calcium ion homeostasis) [PMID 39195964]
8. calcium ion homeostasis
   occurs in: cardiac muscle cell [PMID 39195964]
9. activity of Josd2 [PMID 39195964]
   is causally upstream of or within response to angiotensin [PMID 39195964]